Reaction catalysed:
- guanosine(1516) in 16S rRNA + S-adenosyl-L-methionine = N(2)-methylguanosine(1516) in 16S rRNA + S-adenosyl-L-homocysteine + H(+)
Rhea reactions: guanosine(1516) in 16S rRNA + S-adenosyl-L-methionine = N(2)-methylguanosine(1516) in 16S rRNA + S-adenosyl-L-homocysteine + H(+) (RHEA:43220)

Swiss-Prot proteins (196 in 196 organisms):
- Acinetobacter baumannii (strain AB0057): rsmJ (B7I6D7)
- Acinetobacter baumannii (strain ACICU): rsmJ (B2HTX7)
- Acinetobacter baumannii (strain ATCC 17978 / DSM 105126 / CIP 53.77 / LMG 1025 / NCDC KC755 / 5377): rsmJ (A3M2K0)
- Acinetobacter baumannii (strain AYE): rsmJ (B0V7R3)
- Acinetobacter baumannii (strain SDF): rsmJ (B0VUQ6)
- Acinetobacter baylyi (strain ATCC 33305 / BD413 / ADP1): rsmJ (Q6FEB3)
- Actinobacillus pleuropneumoniae serotype 3 (strain JL03): rsmJ (B0BTF1)
- Actinobacillus pleuropneumoniae serotype 5b (strain L20): rsmJ (A3N3G7)
- Actinobacillus pleuropneumoniae serotype 7 (strain AP76): rsmJ (B3GZC5)
- Actinobacillus succinogenes (strain ATCC 55618 / DSM 22257 / CCUG 43843 / 130Z): rsmJ (A6VLG0)
- Aeromonas hydrophila subsp. hydrophila (strain ATCC 7966 / DSM 30187 / BCRC 13018 / CCUG 14551 / JCM 1027 / KCTC 2358 / NCIMB 9240 / NCTC 8049): rsmJ (A0KEG6)
- Aeromonas salmonicida (strain A449): rsmJ (A4STK0)
- Agrobacterium fabrum (strain C58 / ATCC 33970) (Agrobacterium tumefaciens (strain C58)): rsmJ (Q8U8Q0)
- Alcanivorax borkumensis (strain ATCC 700651 / DSM 11573 / NCIMB 13689 / SK2): rsmJ (Q0VQG9)
- Aliivibrio fischeri (strain ATCC 700601 / ES114) (Vibrio fischeri): rsmJ (Q5E8R9)
- Aliivibrio fischeri (strain MJ11) (Vibrio fischeri): rsmJ (B5FFB3)
- Aliivibrio salmonicida (strain LFI1238) (Vibrio salmonicida (strain LFI1238)): rsmJ (B6EGR4)
- Alkalilimnicola ehrlichii (strain ATCC BAA-1101 / DSM 17681 / MLHE-1): rsmJ (Q0A6F5)
- Alteromonas mediterranea (strain DSM 17117 / CIP 110805 / LMG 28347 / Deep ecotype): rsmJ (B4S2X7)
- Azotobacter vinelandii (strain DJ / ATCC BAA-1303): rsmJ (C1DSX1)
- Bdellovibrio bacteriovorus (strain ATCC 15356 / DSM 50701 / NCIMB 9529 / HD100): rsmJ (Q6MQB7)
- Brucella anthropi (strain ATCC 49188 / DSM 6882 / CCUG 24695 / JCM 21032 / LMG 3331 / NBRC 15819 / NCTC 12168 / Alc 37) (Ochrobactrum anthropi): rsmJ (A6WXR2)
- Buchnera aphidicola subsp. Acyrthosiphon pisum (strain 5A): rsmJ (B8D8E9)
- Buchnera aphidicola subsp. Acyrthosiphon pisum (strain APS) (Acyrthosiphon pisum symbiotic bacterium): rsmJ (P57646)
- Buchnera aphidicola subsp. Acyrthosiphon pisum (strain Tuc7): rsmJ (B8D8A6)
- Buchnera aphidicola subsp. Schizaphis graminum (strain Sg): rsmJ (Q8K904)
- Cellvibrio japonicus (strain Ueda107) (Pseudomonas fluorescens subsp. cellulosa): rsmJ (B3PLF9)
- Chromobacterium violaceum (strain ATCC 12472 / DSM 30191 / JCM 1249 / CCUG 213 / NBRC 12614 / NCIMB 9131 / NCTC 9757 / MK): rsmJ (Q7P0V2)
- Chromohalobacter israelensis (strain ATCC BAA-138 / DSM 3043 / CIP 106854 / NCIMB 13768 / 1H11) (Chromohalobacter salexigens): rsmJ (Q1QZ91)
- Citrobacter koseri (strain ATCC BAA-895 / CDC 4225-83 / SGSC4696): rsmJ (A8AR83)
- Colwellia psychrerythraea (strain 34H / ATCC BAA-681) (Vibrio psychroerythus): rsmJ (Q48AK7)
- Coxiella burnetii (strain CbuG_Q212) (Coxiella burnetii (strain Q212)): rsmJ (B6J3G6)
- Coxiella burnetii (strain CbuK_Q154) (Coxiella burnetii (strain Q154)): rsmJ (B6J489)
- Coxiella burnetii (strain Dugway 5J108-111): rsmJ (A9KB94)
- Coxiella burnetii (strain RSA 331 / Henzerling II): rsmJ (A9NAW7)
- Coxiella burnetii (strain RSA 493 / Nine Mile phase I): rsmJ (Q83AK9)
- Cronobacter sakazakii (strain ATCC BAA-894) (Enterobacter sakazakii): rsmJ (A7MKM8)
- Dechloromonas aromatica (strain RCB): rsmJ (Q47IZ2)
- Desulfotalea psychrophila (strain LSv54 / DSM 12343): rsmJ (Q6AL31)
- Dichelobacter nodosus (strain VCS1703A): rsmJ (A5EWT6)
- Ectopseudomonas mendocina (strain ymp) (Pseudomonas mendocina): rsmJ (A4XXN9)
- Edwardsiella ictaluri (strain 93-146): rsmJ (C5BB22)
- Enterobacter sp. (strain 638): rsmJ (A4WFT5)
- Erwinia tasmaniensis (strain DSM 17950 / CFBP 7177 / CIP 109463 / NCPPB 4357 / Et1/99): rsmJ (B2VHE7)
- Escherichia coli (strain 55989 / EAEC): rsmJ (B7L5X8)
- Escherichia coli (strain ATCC 8739 / DSM 1576 / NBRC 3972 / NCIMB 8545 / WDCM 00012 / Crooks): rsmJ (B1J0D5)
- Escherichia coli (strain K12 / DH10B): rsmJ (B1X7V2)
- Escherichia coli (strain K12 / MC4100 / BW2952): rsmJ (C4ZW44)
- Escherichia coli (strain K12): rsmJ (P68567)
- Escherichia coli (strain SE11): rsmJ (B6I359)
- Escherichia coli (strain SMS-3-5 / SECEC): rsmJ (B1LIG5)
- Escherichia coli (strain UTI89 / UPEC): rsmJ (Q1R5B9)
- Escherichia coli O127:H6 (strain E2348/69 / EPEC): rsmJ (B7UL45)
- Escherichia coli O139:H28 (strain E24377A / ETEC): rsmJ (A7ZT33)
- Escherichia coli O157:H7: rsmJ (P68568)
- Escherichia coli O157:H7 (strain EC4115 / EHEC): rsmJ (B5YUS8)
- Escherichia coli O17:K52:H18 (strain UMN026 / ExPEC): rsmJ (B7NEC8)
- Escherichia coli O1:K1 / APEC: rsmJ (A1AH34)
- Escherichia coli O45:K1 (strain S88 / ExPEC): rsmJ (B7MEJ2)
- Escherichia coli O6:H1 (strain CFT073 / ATCC 700928 / UPEC): rsmJ (Q8FCL1)
- Escherichia coli O6:K15:H31 (strain 536 / UPEC): rsmJ (Q0TBW6)
- Escherichia coli O7:K1 (strain IAI39 / ExPEC): rsmJ (B7NNB9)
- Escherichia coli O8 (strain IAI1): rsmJ (B7M2Q7)
- Escherichia coli O81 (strain ED1a): rsmJ (B7N1D6)
- Escherichia coli O9:H4 (strain HS): rsmJ (A8A5V4)
- Escherichia fergusonii (strain ATCC 35469 / DSM 13698 / CCUG 18766 / IAM 14443 / JCM 21226 / LMG 7866 / NBRC 102419 / NCTC 12128 / CDC 0568-73): rsmJ (B7LSX8)
- Francisella philomiragia subsp. philomiragia (strain ATCC 25017 / CCUG 19701 / FSC 153 / O#319-036): rsmJ (B0TX95)
- Francisella tularensis subsp. holarctica (strain FTNF002-00 / FTA): rsmJ (A7N9Y1)
- Francisella tularensis subsp. holarctica (strain LVS): rsmJ (Q2A5B9)
- Francisella tularensis subsp. holarctica (strain OSU18): rsmJ (Q0BNN3)
- Francisella tularensis subsp. mediasiatica (strain FSC147): rsmJ (B2SEQ2)
- Francisella tularensis subsp. novicida (strain ATCC 15482 / CCUG 33449 / U112): rsmJ (A0Q814)
- Francisella tularensis subsp. tularensis (strain FSC 198): rsmJ (Q14GA7)
- Francisella tularensis subsp. tularensis (strain SCHU S4 / Schu 4): rsmJ (Q5NEV4)
- Francisella tularensis subsp. tularensis (strain WY96-3418): rsmJ (A4IXK7)
- Glaesserella parasuis serovar 5 (strain SH0165) (Haemophilus parasuis): rsmJ (B8F6M3)
- Haemophilus ducreyi (strain 35000HP / ATCC 700724): rsmJ (Q7VNB5)
- Haemophilus influenzae (strain 86-028NP): rsmJ (Q4QM52)
- Haemophilus influenzae (strain ATCC 51907 / DSM 11121 / KW20 / Rd): rsmJ (P44901)
- Haemophilus influenzae (strain PittEE): rsmJ (A5UDM5)
- Haemophilus influenzae (strain PittGG): rsmJ (A5UHZ6)
- Hahella chejuensis (strain KCTC 2396): rsmJ (Q2SL17)
- Halorhodospira halophila (strain DSM 244 / SL1) (Ectothiorhodospira halophila (strain DSM 244 / SL1)): rsmJ (A1WYS6)
- Histophilus somni (strain 129Pt) (Haemophilus somnus): rsmJ (Q0I1I8)
- Histophilus somni (strain 2336) (Haemophilus somnus): rsmJ (B0UVN8)
- Hydrogenovibrio crunogenus (strain DSM 25203 / XCL-2) (Thiomicrospira crunogena): rsmJ (Q31E43)
- Idiomarina loihiensis (strain ATCC BAA-735 / DSM 15497 / L2-TR): rsmJ (Q5QV55)
- Klebsiella pneumoniae subsp. pneumoniae (strain ATCC 700721 / MGH 78578): rsmJ (A6TFB5)
- Klebsiella variicola (strain 342) (Klebsiella pneumoniae): rsmJ (B5XN47)
- Laribacter hongkongensis (strain HLHK9): rsmJ (C1DD01)
- Legionella pneumophila (strain Corby): rsmJ (A5ICZ5)
- Legionella pneumophila (strain Lens): rsmJ (Q5WVL3)
- Legionella pneumophila (strain Paris): rsmJ (Q5X479)
- Legionella pneumophila subsp. pneumophila (strain Philadelphia 1 / ATCC 33152 / DSM 7513): rsmJ (Q5ZUG1)
- Magnetococcus marinus (strain ATCC BAA-1437 / JCM 17883 / MC-1): rsmJ (A0L8U7)
- Mannheimia succiniciproducens (strain KCTC 0769BP / MBEL55E): rsmJ (Q65PY5)
- Marinobacter nauticus (strain ATCC 700491 / DSM 11845 / VT8) (Marinobacter aquaeolei): rsmJ (A1U2T9)
- Marinomonas sp. (strain MWYL1): rsmJ (A6VUQ9)
- Neisseria gonorrhoeae: rsmJ (P72077)
- Neisseria gonorrhoeae (strain ATCC 700825 / FA 1090): rsmJ (Q5F7B7)
- Neisseria gonorrhoeae (strain NCCP11945): rsmJ (B4RIY4)
- Neisseria meningitidis serogroup A / serotype 4A (strain DSM 15465 / Z2491): rsmJ (Q9JTE9)
- Neisseria meningitidis serogroup B (strain ATCC BAA-335 / MC58): rsmJ (Q9JYF4)
- Neisseria meningitidis serogroup C (strain 053442): rsmJ (A9M1A6)
- Neisseria meningitidis serogroup C / serotype 2a (strain ATCC 700532 / DSM 15464 / FAM18): rsmJ (A1KV29)
- Nitrosococcus oceani (strain ATCC 19707 / BCRC 17464 / JCM 30415 / NCIMB 11848 / C-107): rsmJ (Q3JC80)
- Pasteurella multocida (strain Pm70): rsmJ (Q9CK31)
- Pectobacterium atrosepticum (strain SCRI 1043 / ATCC BAA-672) (Erwinia carotovora subsp. atroseptica): rsmJ (Q6DB47)
- Pectobacterium carotovorum subsp. carotovorum (strain PC1): rsmJ (C6DJB2)
- Photobacterium profundum (strain SS9): rsmJ (Q6LLM4)
- Photorhabdus laumondii subsp. laumondii (strain DSM 15139 / CIP 105565 / TT01) (Photorhabdus luminescens subsp. laumondii): rsmJ (Q7NA24)
- Proteus mirabilis (strain HI4320): rsmJ (B4F016)
- Pseudoalteromonas atlantica (strain T6c / ATCC BAA-1087): rsmJ (Q15Z03)
- Pseudoalteromonas translucida (strain TAC 125): rsmJ (Q3IIA6)
- Pseudomonas aeruginosa (strain ATCC 15692 / DSM 22644 / CIP 104116 / JCM 14847 / LMG 12228 / 1C / PRS 101 / PAO1): rsmJ (Q9HXW0)
- Pseudomonas aeruginosa (strain LESB58): rsmJ (B7V2T3)
- Pseudomonas aeruginosa (strain UCBPP-PA14): rsmJ (Q02RF2)
- Pseudomonas entomophila (strain DSM 28517 / CCUG 61470 / CECT 7985 / L48): rsmJ (Q1IDU5)
- Pseudomonas fluorescens (strain ATCC BAA-477 / NRRL B-23932 / Pf-5): rsmJ (Q4KHJ7)
- Pseudomonas fluorescens (strain Pf0-1): rsmJ (Q3KHD6)
- Pseudomonas fluorescens (strain SBW25): rsmJ (C3K4Q4)
- Pseudomonas paraeruginosa (strain DSM 24068 / PA7) (Pseudomonas aeruginosa (strain PA7)): rsmJ (A6V1A8)
- Pseudomonas putida (strain ATCC 47054 / DSM 6125 / CFBP 8728 / NCIMB 11950 / KT2440): rsmJ (Q88MQ7)
- Pseudomonas putida (strain ATCC 700007 / DSM 6899 / JCM 31910 / BCRC 17059 / LMG 24140 / F1): rsmJ (A5W873)
- Pseudomonas putida (strain GB-1): rsmJ (B0KS71)
- Pseudomonas putida (strain W619): rsmJ (B1JBT2)
- Pseudomonas savastanoi pv. phaseolicola (strain 1448A / Race 6) (Pseudomonas syringae pv. phaseolicola (strain 1448A / Race 6)): rsmJ (Q48F42)
- Pseudomonas syringae pv. syringae (strain B728a): rsmJ (Q4ZWU6)
- Pseudomonas syringae pv. tomato (strain ATCC BAA-871 / DC3000): rsmJ (Q886R2)
- Psychrobacter arcticus (strain DSM 17307 / VKM B-2377 / 273-4): rsmJ (Q4FR06)
- Psychrobacter cryohalolentis (strain ATCC BAA-1226 / DSM 17306 / VKM B-2378 / K5): rsmJ (Q1Q994)
- Psychromonas ingrahamii (strain DSM 17664 / CCUG 51855 / 37): rsmJ (A1SYH7)
- Rhodopseudomonas palustris (strain ATCC BAA-98 / CGA009): rsmJ (Q6N453)
- Rhodopseudomonas palustris (strain BisB5): rsmJ (Q134B7)
- Rhodopseudomonas palustris (strain HaA2): rsmJ (Q2IYG1)
- Rhodopseudomonas palustris (strain TIE-1): rsmJ (B3QEZ3)
- Saccharophagus degradans (strain 2-40 / ATCC 43961 / DSM 17024): rsmJ (Q21HF7)
- Salmonella agona (strain SL483): rsmJ (B5F9F6)
- Salmonella arizonae (strain ATCC BAA-731 / CDC346-86 / RSK2980): rsmJ (A9MLL7)
- Salmonella choleraesuis (strain SC-B67): rsmJ (Q57IN4)
- Salmonella dublin (strain CT_02021853): rsmJ (B5FKL3)
- Salmonella enteritidis PT4 (strain P125109): rsmJ (B5R3Z4)
- Salmonella gallinarum (strain 287/91 / NCTC 13346): rsmJ (B5RGT3)
- Salmonella heidelberg (strain SL476): rsmJ (B4T8C7)
- Salmonella newport (strain SL254): rsmJ (B4SWD9)
- Salmonella paratyphi A (strain AKU_12601): rsmJ (B5BHN9)
- Salmonella paratyphi A (strain ATCC 9150 / SARB42): rsmJ (Q5PJN8)
- Salmonella paratyphi B (strain ATCC BAA-1250 / SPB7): rsmJ (A9MU21)
- Salmonella paratyphi C (strain RKS4594): rsmJ (C0Q148)
- Salmonella schwarzengrund (strain CVM19633): rsmJ (B4TYZ1)
- Salmonella typhi: rsmJ (Q8Z270)
- Salmonella typhimurium (strain LT2 / SGSC1412 / ATCC 700720): rsmJ (Q9X6G2)
- Serratia proteamaculans (strain 568): rsmJ (A8GL03)
- Shewanella amazonensis (strain ATCC BAA-1098 / SB2B): rsmJ (A1SBL0)
- Shewanella baltica (strain OS185): rsmJ (A6WU68)
- Shewanella baltica (strain OS195): rsmJ (A9KV34)
- Shewanella baltica (strain OS223): rsmJ (B8ECV6)
- Shewanella denitrificans (strain OS217 / ATCC BAA-1090 / DSM 15013): rsmJ (Q12I41)
- Shewanella frigidimarina (strain NCIMB 400): rsmJ (Q07WD2)
- Shewanella halifaxensis (strain HAW-EB4): rsmJ (B0TN76)
- Shewanella loihica (strain ATCC BAA-1088 / PV-4): rsmJ (A3QJ65)
- Shewanella oneidensis (strain ATCC 700550 / JCM 31522 / CIP 106686 / LMG 19005 / NCIMB 14063 / MR-1): rsmJ (Q8E8K6)
- Shewanella pealeana (strain ATCC 700345 / ANG-SQ1): rsmJ (A8H9X0)
- Shewanella piezotolerans (strain WP3 / JCM 13877): rsmJ (B8CV40)
- Shewanella putrefaciens (strain CN-32 / ATCC BAA-453): rsmJ (A4Y1K3)
- Shewanella sediminis (strain HAW-EB3): rsmJ (A8FPK4)
- Shewanella sp. (strain ANA-3): rsmJ (A0L2I5)
- Shewanella sp. (strain MR-4): rsmJ (Q0HDH6)
- Shewanella sp. (strain MR-7): rsmJ (Q0HPQ7)
- Shewanella sp. (strain W3-18-1): rsmJ (A1RQ25)
- Shewanella woodyi (strain ATCC 51908 / MS32): rsmJ (B1KLA4)
- Shigella boydii serotype 18 (strain CDC 3083-94 / BS512): rsmJ (B2U3P9)
- Shigella boydii serotype 4 (strain Sb227): rsmJ (Q31VC8)
- Shigella dysenteriae serotype 1 (strain Sd197): rsmJ (Q32AW6)
- Shigella flexneri: rsmJ (Q7UAV7)
- Shigella flexneri serotype 5b (strain 8401): rsmJ (Q0SZG8)
- Shigella sonnei (strain Ss046): rsmJ (Q3YW34)
- Stutzerimonas stutzeri (strain A1501) (Pseudomonas stutzeri): rsmJ (A4VN38)
- Thioalkalivibrio sulfidiphilus (strain HL-EbGR7): rsmJ (B8GQ90)
- Tolumonas auensis (strain DSM 9187 / NBRC 110442 / TA 4): rsmJ (C4LD58)
- Vibrio atlanticus (strain LGP32) (Vibrio splendidus (strain Mel32)): rsmJ (B7VHB0)
- Vibrio campbellii (strain ATCC BAA-1116): rsmJ (A7MU00)
- Vibrio cholerae serotype O1 (strain ATCC 39315 / El Tor Inaba N16961): rsmJ (Q9KVR6)
- Vibrio cholerae serotype O1 (strain M66-2): rsmJ (C3LPR5)
- Vibrio parahaemolyticus serotype O3:K6 (strain RIMD 2210633): rsmJ (Q87TJ6)
- Vibrio vulnificus (strain CMCP6): rsmJ (Q8DD95)
- Vibrio vulnificus (strain YJ016): rsmJ (Q7MQD7)
- Yersinia enterocolitica serotype O:8 / biotype 1B (strain NCTC 13174 / 8081): rsmJ (A1JSQ2)
- Yersinia pestis: rsmJ (Q8ZA46)
- Yersinia pestis (strain Pestoides F): rsmJ (A4TQY1)
- Yersinia pestis bv. Antiqua (strain Antiqua): rsmJ (Q1C1A9)
- Yersinia pestis bv. Antiqua (strain Nepal516): rsmJ (Q1CDI1)
- Yersinia pseudotuberculosis serotype I (strain IP32953): rsmJ (Q664F4)
- Yersinia pseudotuberculosis serotype IB (strain PB1/+): rsmJ (B2K6K6)
- Yersinia pseudotuberculosis serotype O:1b (strain IP 31758): rsmJ (A7FP06)
- Yersinia pseudotuberculosis serotype O:3 (strain YPIII): rsmJ (B1JHU7)

This is EC 2.1.1.242, 16S rRNA (guanine(1516)-N(2))-methyltransferase.
Other names: m(2)G(1516) methyltransferase
Class: Transferases (EC 2.-.-.-) > Transferring one-carbon groups (EC 2.1.-.-) > Methyltransferases (EC 2.1.1.-)
Comments:
- The enzyme specifically methylates guanine(1516) at N(2) in 16S rRNA.
